STAP1: pathway-derived functional interactions
Reactome functional interaction network. Organism: Homo sapiens.

- STAP1 is acted on by [activation] KIT, KITLG.
- STAP1 is acted on by [expression control] BCL11A, CTCF, EP300, RAD21, SP1, TCF12, YY1.
- STAP1 is functionally linked, without direction, to [same complex, shared input] STAT5A.